CellML model: Weinstein_2000_AE1

Publication: PMID 10894785

This is the CellML description of the Weinstein 2000 quantitative model of AE1 (Cl/HCO3 exchanger)
renal ion transport kidney medullary collecting duct

Component Concentrations
  values: HCO3_int = 0 mM, HCO3_ext = 0 mM, Cl_int = 1 mM, Cl_ext = 1 mM
  d(HCO3_int)/dtime = 0
  d(HCO3_ext)/dtime = 0
  d(Cl_int)/dtime = 1
  d(Cl_ext)/dtime = 1
Component AE1
  values: K_HCO3_ext = 198 mM, K_HCO3_int = 198 mM, K_Cl_ext = 50 mM, K_Cl_int = 50 mM, P_HCO3_ext = 1247 per s, P_HCO3_int = 135 per s, P_Cl_ext = 562 per s, P_Cl_int = 61 per s, x_Tmax = 1 mM, K_I = 172 mM
  x_T = x_Tmax / (1 + HCO3_int / K_I)
  beta_ext = HCO3_ext / K_HCO3_ext
  beta_int = HCO3_int / K_HCO3_int
  gamma_ext = Cl_ext / K_Cl_ext
  gamma_int = Cl_int / K_Cl_int
  sigma = (1 + beta_ext + gamma_ext) * (P_HCO3_int * beta_int + P_Cl_int * gamma_int) + (1 + beta_int + gamma_int) * (P_HCO3_ext * beta_ext + P_Cl_ext * gamma_ext)
  J_AE1_HCO3 = x_T / sigma * (P_HCO3_int * beta_int * P_Cl_ext * gamma_ext - P_HCO3_ext * beta_ext * P_Cl_int * gamma_int)
  J_AE1_Cl = -J_AE1_HCO3
  x_ext = x_T * (P_HCO3_int * beta_int + P_Cl_int * gamma_int) / sigma
  x_int = x_T * (P_HCO3_ext * beta_ext + P_Cl_ext * gamma_ext) / sigma
  J_HCO3_influx = x_T / sigma * P_HCO3_ext * beta_ext * (P_HCO3_int * beta_int + P_Cl_int * gamma_int)
  J_Cl_influx = x_T / sigma * P_Cl_ext * gamma_ext * (P_HCO3_int * beta_int + P_Cl_int * gamma_int)
  Jo_bm = (1 / x_T * (1 / P_HCO3_ext + 1 / P_HCO3_int + K_HCO3_int / (P_HCO3_int * HCO3_int)))^(-1)
  Ji_bm = (1 / x_T * (1 / P_HCO3_ext + 1 / P_HCO3_int + K_HCO3_ext / (P_HCO3_ext * HCO3_ext)))^(-1)
  Js_bm = (1 / x_T * (1 / P_HCO3_ext + 1 / P_HCO3_int))^(-1)
  Jo_cm = (1 / x_T * (1 / P_Cl_ext + 1 / P_Cl_int + K_Cl_int / (P_Cl_int * Cl_int)))^(-1)
  Ji_cm = (1 / x_T * (1 / P_Cl_ext + 1 / P_Cl_int + K_Cl_ext / (P_Cl_ext * Cl_ext)))^(-1)
  Js_cm = (1 / x_T * (1 / P_Cl_ext + 1 / P_Cl_int))^(-1)